Curated chemical-gene interactions, Comparative Toxicogenomics Database
Organism: Salmo salar

Effects on cell and tissue processes:
- the compound results in increased negative regulation of cell migration, in Gills, Epithelial Cells, Cell Line (PMID 38355023)
- the compound results in increased negative regulation of protein catabolic process, in Gills, Epithelial Cells, Cell Line (PMID 38355023)

Compound: Ammonium Chloride (MeSH D000643)
